RoeA (roeA, PA1107)

Organism: Pseudomonas aeruginosa PAO1
Location: Cytoplasmic Membrane
General function: extracellular polysaccharide biosynthetic process
Specific function: diguanylate cyclase activity, diguanylate cyclase activity